Heavner2012 - Metabolic Network of S.cerevisiae (BioModels MODEL1209060000): Reactions with no subsystem (part 6 of 6)
Organism: Saccharomyces cerevisiae
1041 reactions and 693 genes.

872. inositolphosphotransferase
   1-phosphatidyl-1D-myo-inositol + mannosylinositol phosphorylceramide A (C26) <-> diglyceride + inositol phosphomannosylinositol phosphoceramide A (C26)  (Golgi)
   Genes: IPT1

873. inositolphosphotransferase
   1-phosphatidyl-1D-myo-inositol + mannosylinositol phosphorylceramide B' (C24) <-> diglyceride + inositol phosphomannosylinositol phosphoceramide B' (C24)  (Golgi)
   Genes: IPT1

874. inositolphosphotransferase
   1-phosphatidyl-1D-myo-inositol + mannosylinositol phosphorylceramide B' (C26) <-> diglyceride + inositol phosphomannosylinositol phosphoceramide B' (C26)  (Golgi)
   Genes: IPT1

875. inositolphosphotransferase
   1-phosphatidyl-1D-myo-inositol + mannosylinositol phosphorylceramide B (C24) <-> diglyceride + inositol phosphomannosylinositol phosphoceramide B (C24)  (Golgi)
   Genes: IPT1

876. inositolphosphotransferase
   1-phosphatidyl-1D-myo-inositol + mannosylinositol phosphorylceramide B (C26) <-> diglyceride + inositol phosphomannosylinositol phosphoceramide B (C26)  (Golgi)
   Genes: IPT1

877. inositolphosphotransferase
   1-phosphatidyl-1D-myo-inositol + mannosylinositol phosphorylceramide C (C24) <-> diglyceride + inositol phosphomannosylinositol phosphoceramide C (C24)  (Golgi)
   Genes: IPT1

878. inositolphosphotransferase
   1-phosphatidyl-1D-myo-inositol + mannosylinositol phosphorylceramide C (C26) <-> diglyceride + inositol phosphomannosylinositol phosphoceramide C (C26)  (Golgi)
   Genes: IPT1

879. inositolphosphotransferase
   1-phosphatidyl-1D-myo-inositol + mannosylinositol phosphorylceramide D (C24) <-> diglyceride + inositol phosphomannosylinositol phosphoceramide D (C24)  (Golgi)
   Genes: IPT1

880. inositolphosphotransferase
   1-phosphatidyl-1D-myo-inositol + mannosylinositol phosphorylceramide D (C26) <-> diglyceride + inositol phosphomannosylinositol phosphoceramide D (C26)  (Golgi)
   Genes: IPT1

881. IPC synthase
   1-phosphatidyl-1D-myo-inositol + ceramide-2' (C26) <-> diglyceride + inositol-P-ceramide B' (C26)  (Golgi)
   Genes: KEI1 and AUR1

882. IPC synthase
   1-phosphatidyl-1D-myo-inositol + ceramide-3 (C24) <-> diglyceride + inositol-P-ceramide C (C24)  (Golgi)
   Genes: KEI1 and AUR1

883. IPC synthase
   1-phosphatidyl-1D-myo-inositol + ceramide-3 (C26) <-> diglyceride + inositol-P-ceramide C (C26)  (Golgi)
   Genes: KEI1 and AUR1

884. IPC synthase
   1-phosphatidyl-1D-myo-inositol + ceramide-1 (C24) <-> diglyceride + inositol-P-ceramide A (C24)  (Golgi)
   Genes: KEI1 and AUR1

885. IPC synthase
   1-phosphatidyl-1D-myo-inositol + ceramide-1 (C26) <-> diglyceride + inositol-P-ceramide A (C26)  (Golgi)
   Genes: KEI1 and AUR1

886. IPC synthase
   1-phosphatidyl-1D-myo-inositol + ceramide-2 (C24) <-> diglyceride + inositol-P-ceramide B (C24)  (Golgi)
   Genes: KEI1 and AUR1

887. IPC synthase
   1-phosphatidyl-1D-myo-inositol + ceramide-2 (C26) <-> diglyceride + inositol-P-ceramide B (C26)  (Golgi)
   Genes: KEI1 and AUR1

888. IPC synthase
   1-phosphatidyl-1D-myo-inositol + ceramide-4 (C24) <-> diglyceride + inositol-P-ceramide D (C24)  (Golgi)
   Genes: KEI1 and AUR1

889. IPC synthase
   1-phosphatidyl-1D-myo-inositol + ceramide-4 (C26) <-> diglyceride + inositol-P-ceramide D (C26)  (Golgi)
   Genes: KEI1 and AUR1

890. MIPC synthase
   GDP-alpha-D-mannose + inositol-P-ceramide D (C26) <-> GDP + mannosylinositol phosphorylceramide D (C26)  (Golgi)
   Genes: (CSG2 and SUR1) or (CSG2 and CSH1)

891. MIPC synthase
   GDP-alpha-D-mannose + inositol-P-ceramide D (C24) <-> GDP + mannosylinositol phosphorylceramide D (C24)  (Golgi)
   Genes: (CSG2 and SUR1) or (CSG2 and CSH1)

892. MIPC synthase
   GDP-alpha-D-mannose + inositol-P-ceramide B (C26) <-> GDP + mannosylinositol phosphorylceramide B (C26)  (Golgi)
   Genes: (CSG2 and SUR1) or (CSG2 and CSH1)

893. MIPC synthase
   GDP-alpha-D-mannose + inositol-P-ceramide B (C24) <-> GDP + mannosylinositol phosphorylceramide B (C24)  (Golgi)
   Genes: (CSG2 and SUR1) or (CSG2 and CSH1)

894. MIPC synthase
   GDP-alpha-D-mannose + inositol-P-ceramide A (C26) <-> GDP + mannosylinositol phosphorylceramide A (C26)  (Golgi)
   Genes: (CSG2 and SUR1) or (CSG2 and CSH1)

895. MIPC synthase
   GDP-alpha-D-mannose + inositol-P-ceramide A (C24) <-> GDP + mannosylinositol phosphorylceramide A (C24)  (Golgi)
   Genes: (CSG2 and SUR1) or (CSG2 and CSH1)

896. MIPC synthase
   GDP-alpha-D-mannose + inositol-P-ceramide C (C26) <-> GDP + mannosylinositol phosphorylceramide C (C26)  (Golgi)
   Genes: (CSG2 and SUR1) or (CSG2 and CSH1)

897. MIPC synthase
   GDP-alpha-D-mannose + inositol-P-ceramide C (C24) <-> GDP + mannosylinositol phosphorylceramide C (C24)  (Golgi)
   Genes: (CSG2 and SUR1) or (CSG2 and CSH1)

898. MIPC synthase
   GDP-alpha-D-mannose + inositol-P-ceramide B' (C26) <-> GDP + mannosylinositol phosphorylceramide B' (C26)  (Golgi)
   Genes: (CSG2 and SUR1) or (CSG2 and CSH1)

899. MIPC synthase
   GDP-alpha-D-mannose + inositol-P-ceramide B' (C24) <-> GDP + mannosylinositol phosphorylceramide B' (C24)  (Golgi)
   Genes: (CSG2 and SUR1) or (CSG2 and CSH1)

900. IPS phospholipase C
   H2O + inositol-P-ceramide A (C24) <-> 1D-myo-inositol 3-phosphate + ceramide-1 (C24)  (mitochondrion)
   Genes: ISC1

901. IPS phospholipase C
   H2O + inositol-P-ceramide A (C26) <-> 1D-myo-inositol 3-phosphate + ceramide-1 (C26)  (mitochondrion)
   Genes: ISC1

902. IPS phospholipase C
   H2O + inositol-P-ceramide B' (C24) <-> 1D-myo-inositol 3-phosphate + ceramide-2' (C24)  (mitochondrion)
   Genes: ISC1

903. IPS phospholipase C
   H2O + inositol-P-ceramide B' (C26) <-> 1D-myo-inositol 3-phosphate + ceramide-2' (C26)  (mitochondrion)
   Genes: ISC1

904. IPS phospholipase C
   H2O + inositol-P-ceramide B (C24) <-> 1D-myo-inositol 3-phosphate + ceramide-2 (C24)  (mitochondrion)
   Genes: ISC1

905. IPS phospholipase C
   H2O + inositol-P-ceramide B (C26) <-> 1D-myo-inositol 3-phosphate + ceramide-2 (C26)  (mitochondrion)
   Genes: ISC1

906. IPS phospholipase C
   H2O + inositol-P-ceramide C (C24) <-> 1D-myo-inositol 3-phosphate + ceramide-3 (C24)  (mitochondrion)
   Genes: ISC1

907. IPS phospholipase C
   H2O + inositol-P-ceramide C (C26) <-> 1D-myo-inositol 3-phosphate + ceramide-3 (C26)  (mitochondrion)
   Genes: ISC1

908. IPS phospholipase C
   H2O + inositol-P-ceramide D (C24) <-> 1D-myo-inositol 3-phosphate + ceramide-4 (C24)  (mitochondrion)
   Genes: ISC1

909. IPS phospholipase C
   H2O + inositol-P-ceramide D (C26) <-> 1D-myo-inositol 3-phosphate + ceramide-4 (C26)  (mitochondrion)
   Genes: ISC1

910. IPS phospholipase C
   H2O + mannosylinositol phosphorylceramide D (C26) <-> ceramide-4 (C26) + mannose-1D-myo-inositol 1-phosphate  (mitochondrion)
   Genes: ISC1

911. IPS phospholipase C
   H2O + inositol phosphomannosylinositol phosphoceramide D (C26) <-> ceramide-4 (C26) + mannose-(1D-myo-inositol 1-phosphate)2  (mitochondrion)
   Genes: ISC1

912. IPS phospholipase C
   H2O + inositol phosphomannosylinositol phosphoceramide A (C24) <-> ceramide-1 (C24) + mannose-(1D-myo-inositol 1-phosphate)2  (mitochondrion)
   Genes: ISC1

913. IPS phospholipase C
   H2O + mannosylinositol phosphorylceramide A (C24) <-> ceramide-1 (C24) + mannose-1D-myo-inositol 1-phosphate  (mitochondrion)
   Genes: ISC1

914. IPS phospholipase C
   H2O + mannosylinositol phosphorylceramide A (C26) <-> ceramide-1 (C26) + mannose-1D-myo-inositol 1-phosphate  (mitochondrion)
   Genes: ISC1

915. IPS phospholipase C
   H2O + inositol phosphomannosylinositol phosphoceramide A (C26) <-> ceramide-1 (C26) + mannose-(1D-myo-inositol 1-phosphate)2  (mitochondrion)
   Genes: ISC1

916. IPS phospholipase C
   H2O + inositol phosphomannosylinositol phosphoceramide B' (C24) <-> ceramide-2' (C24) + mannose-(1D-myo-inositol 1-phosphate)2  (mitochondrion)
   Genes: ISC1

917. IPS phospholipase C
   H2O + mannosylinositol phosphorylceramide B' (C24) <-> ceramide-2' (C24) + mannose-1D-myo-inositol 1-phosphate  (mitochondrion)
   Genes: ISC1

918. IPS phospholipase C
   H2O + mannosylinositol phosphorylceramide B' (C26) <-> ceramide-2' (C26) + mannose-1D-myo-inositol 1-phosphate  (mitochondrion)
   Genes: ISC1

919. IPS phospholipase C
   H2O + inositol phosphomannosylinositol phosphoceramide B' (C26) <-> ceramide-2' (C26) + mannose-(1D-myo-inositol 1-phosphate)2  (mitochondrion)
   Genes: ISC1

920. IPS phospholipase C
   H2O + inositol phosphomannosylinositol phosphoceramide B (C24) <-> ceramide-2 (C24) + mannose-(1D-myo-inositol 1-phosphate)2  (mitochondrion)
   Genes: ISC1

921. IPS phospholipase C
   H2O + mannosylinositol phosphorylceramide B (C24) <-> ceramide-2 (C24) + mannose-1D-myo-inositol 1-phosphate  (mitochondrion)
   Genes: ISC1

922. IPS phospholipase C
   H2O + mannosylinositol phosphorylceramide B (C26) <-> ceramide-2 (C26) + mannose-1D-myo-inositol 1-phosphate  (mitochondrion)
   Genes: ISC1

923. IPS phospholipase C
   H2O + inositol phosphomannosylinositol phosphoceramide B (C26) <-> ceramide-2 (C26) + mannose-(1D-myo-inositol 1-phosphate)2  (mitochondrion)
   Genes: ISC1

924. IPS phospholipase C
   H2O + inositol phosphomannosylinositol phosphoceramide C (C24) <-> ceramide-3 (C24) + mannose-(1D-myo-inositol 1-phosphate)2  (mitochondrion)
   Genes: ISC1

925. IPS phospholipase C
   H2O + mannosylinositol phosphorylceramide C (C24) <-> ceramide-3 (C24) + mannose-1D-myo-inositol 1-phosphate  (mitochondrion)
   Genes: ISC1

926. IPS phospholipase C
   H2O + mannosylinositol phosphorylceramide C (C26) <-> ceramide-3 (C26) + mannose-1D-myo-inositol 1-phosphate  (mitochondrion)
   Genes: ISC1

927. IPS phospholipase C
   H2O + inositol phosphomannosylinositol phosphoceramide C (C26) <-> ceramide-3 (C26) + mannose-(1D-myo-inositol 1-phosphate)2  (mitochondrion)
   Genes: ISC1

928. IPS phospholipase C
   H2O + inositol phosphomannosylinositol phosphoceramide D (C24) <-> ceramide-4 (C24) + mannose-(1D-myo-inositol 1-phosphate)2  (mitochondrion)
   Genes: ISC1

929. IPS phospholipase C
   H2O + mannosylinositol phosphorylceramide D (C24) <-> ceramide-4 (C24) + mannose-1D-myo-inositol 1-phosphate  (mitochondrion)
   Genes: ISC1

930. isoleucyl-tRNA synthetase
   ATP + L-isoleucine + tRNA(Ile), cytoplasmic <-> AMP + diphosphate + Ile-tRNA(Ile)  (cytoplasm)
   Genes: ILS1

931. isoleucyl-tRNA synthetase
   ATP + L-isoleucine + tRNA(Ile), mitchondrial <-> AMP + diphosphate + Ile-tRNA(Ile)  (mitochondrion)
   Genes: ISM1

932. itaconate-CoA ligase (ADP-forming)
   ATP + CoA + itaconate(2-) <-> ADP + itaconyl-CoA + phosphate  (mitochondrion)
   Genes: LSC2 and LSC1

933. L-asparaginase
   H2O + L-asparagine <-> ammonium + L-aspartate  (extracellular)
   Genes: ASP3-1 or ASP3-2 or ASP3-3 or ASP3-4

934. L-sorbitol dehydrogenase (L-sorbose-producing)
   L-glucitol + NAD <-> H+ + L-sorbose + NADH  (cytoplasm)
   Genes: SOR1

935. L-threonine deaminase
   L-threonine <-> 2-oxobutanoate + ammonium  (mitochondrion)
   Genes: ILV1

936. 2-oxobutanoate dehydrogenase
   2-oxobutanoate + CoA + NAD <-> CO2 + NADH + propionyl-CoA  (mitochondrion)
   Evidence: PMID 8136709

937. lanosterol synthase
   (S)-2,3-epoxysqualene <-> lanosterol  (cytoplasm)
   Genes: ERG7

938. leucyl-tRNA synthetase
   ATP + L-leucine + tRNA(Leu), cytoplasmic <-> AMP + diphosphate + Leu-tRNA(Leu)  (cytoplasm)
   Genes: CDC60

939. leucyl-tRNA synthetase
   ATP + L-leucine + tRNA(Leu), mitchondrial <-> AMP + diphosphate + Leu-tRNA(Leu)  (mitochondrion)
   Genes: NAM2

940. leukotriene A4 hydrolase
   H2O + leukotriene A4 <-> (5S,6S)-di-HETE  (cytoplasm)
   Genes: LAP2

941. leukotriene A4 hydrolase
   H2O + leukotriene A4 <-> (5S,6S)-di-HETE  (nucleus)
   Genes: LAP2

942. leukotriene A4 hydrolase
   H2O + leukotriene A4 <-> Delta(6)-trans,Delta(8)-cis-leukotriene B4  (cytoplasm)
   Genes: LAP2

943. leukotriene A4 hydrolase
   H2O + leukotriene A4 <-> Delta(6)-trans,Delta(8)-cis-leukotriene B4  (nucleus)
   Genes: LAP2

944. leukotriene A4 hydrolase
   H2O + leukotriene A4 <-> leukotriene B4  (cytoplasm)
   Genes: LAP2

945. leukotriene A4 hydrolase
   H2O + leukotriene A4 <-> leukotriene B4  (nucleus)
   Genes: LAP2

946. lysyl-tRNA synthetase
   ATP + L-lysine + tRNA(Lys), mitchondrial <-> AMP + diphosphate + Lys-tRNA(Lys)  (mitochondrion)
   Genes: MSK1

947. mannose-1-phosphate guanylyltransferase
   D-mannose 1-phosphate + GTP + H+ <-> diphosphate + GDP-alpha-D-mannose  (cytoplasm)
   Genes: PSA1

948. beta-1,4 mannosyltransferase
   GDP-alpha-D-mannose + N,N'-diacetylchitobiosyldiphosphodolichol <-> beta-D-mannosyldiacetylchitobiosyldiphosphodolichol  (cytoplasm)
   Genes: ALG1

949. methionyl-tRNA synthetase
   ATP + L-methionine + tRNA(Met), mitchondrial <-> AMP + diphosphate + Met-tRNA(Met)  (mitochondrion)
   Genes: MSM1

950. NAD diphosphatase
   H2O + NAD <-> AMP + 2 H+ + NMN  (peroxisome)
   Genes: NPY1

951. NAD nucleosidase nuclear
   H2O + NAD <-> ADP-ribose + H+ + nicotinamide  (nucleus)
   Genes: SIR2 or HST4 or HST1 or HST3 or HST2

952. NAD synthase (nh3)
   ammonium + ATP + deamido-NAD(+) <-> AMP + diphosphate + H+ + NAD  (nucleus)
   Genes: QNS1

953. NADH kinase
   ATP + NADH <-> ADP + H+ + NADPH  (cytoplasm)
   Genes: YEF1 or UTR1

954. NADH kinase mitochondrial
   ATP + NADH <-> ADP + H+ + NADPH  (mitochondrion)
   Genes: YEF1 or UTR1

955. NAPRtase
   H+ + nicotinate + PRPP <-> diphosphate + nicotinic acid D-ribonucleotide  (mitochondrion)
   Genes: NPT1

956. nicotinate-nucleotide diphosphorylase (carboxylating)
   2 H+ + PRPP + quinolinate(2-) <-> CO2 + diphosphate + nicotinic acid D-ribonucleotide  (mitochondrion)
   Genes: BNA6

957. nicotinamide-nucleotide adenylyltransferase
   ATP + H+ + NMN <-> diphosphate + NAD  (nucleus)
   Genes: NMA2 or NMA1

958. nucleoside diphosphatase
   ADP + H2O <-> AMP + H+ + phosphate  (cytoplasm)
   Genes: YND1

959. nucleoside diphosphatase
   H2O + UDP <-> H+ + phosphate + UMP  (Golgi)
   Genes: GDA1

960. nucleoside diphosphate kinase
   ATP + GDP <-> ADP + GTP  (cytoplasm)
   Genes: YNK1

961. nucleoside diphosphate kinase
   ATP + dIDP <-> ADP + dITP  (cytoplasm)
   Genes: YNK1

962. nucleoside triphosphatase
   GTP + H2O <-> GDP + H+ + phosphate  (cytoplasm)
   Genes: YND1

963. nucleoside triphosphatase
   ATP + H2O <-> ADP + H+ + phosphate  (cytoplasm)
   Genes: YND1

964. nucleoside-diphosphatase (GDP), Golgi
   GDP + H2O <-> GMP + H+ + phosphate  (Golgi)
   Genes: GDA1

965. nucleoside-diphosphate kinase (ATP:UDP)
   ATP + UDP <-> ADP + UTP  (cytoplasm)
   Genes: YNK1

966. nucleoside triphosphatase
   H2O + UTP <-> H+ + phosphate + UDP  (cytoplasm)
   Genes: YND1

967. O-glycosylation of proteins by PMT1:PMT2
   dolichyl D-mannosyl phosphate + secretory protein with appropriate seryl or threonyl group <-> O-mannosylated protein  (endoplasmic reticulum)
   Genes: PMT2 and PMT1

968. phenylalanyl-tRNA synthetase
   ATP + L-phenylalanine + tRNA(Phe), cytoplasmic <-> AMP + diphosphate + Phe-tRNA(Phe)  (cytoplasm)
   Genes: FRS2 and FRS1

969. phenylalanyl-tRNA synthetase
   ATP + L-phenylalanine + tRNA(Phe), mitchondrial <-> AMP + diphosphate + Phe-tRNA(Phe)  (mitochondrion)
   Genes: MSF1

970. phosphatidylethanolamine methyltransferase
   phosphatidylethanolamine + S-adenosyl-L-methionine <-> H+ + phosphatidyl-N-methylethanolamine + S-adenosyl-L-homocysteine  (endoplasmic reticulum)
   Genes: CHO2

971. phosphatidylinositol 4,5-bisphosphate 5-phosphatase
   1-phosphatidyl-1D-myo-inositol 4,5-bisphosphate + H2O <-> 1-phosphatidyl-1D-myo-inositol 4-phosphate + 2 H+ + phosphate  (cytoplasm)
   Genes: INP51 or INP52 or INP53

972. polyphosphatidylinositol phosphatase
   1-phosphatidyl-1D-myo-inositol 4-phosphate + H2O <-> 1-phosphatidyl-1D-myo-inositol + 2 H+ + phosphate  (cytoplasm)
   Genes: INP52 or INP53

973. phosphatidylinositol 3-phosphate phosphatase
   1-phosphatidyl-1D-myo-inositol 3-phosphate + H2O <-> 1-phosphatidyl-1D-myo-inositol + 2 H+ + phosphate  (cytoplasm)
   Genes: YMR1 or INP52 or INP53

974. type II phosphatidylinositol 4-kinase
   1-phosphatidyl-1D-myo-inositol + ATP + H+ <-> 1-phosphatidyl-1D-myo-inositol 4-phosphate + ADP  (cytoplasm)
   Genes: LSB6

975. phosphatidylinositol 4,5-bisphosphate 5-phosphatase
   1-phosphatidyl-1D-myo-inositol 4,5-bisphosphate + H2O <-> 1-phosphatidyl-1D-myo-inositol 4-phosphate + 2 H+ + phosphate  (endoplasmic reticulum)
   Genes: INP54

976. phosphatidylinositol phosphate phosphatase
   1-phosphatidyl-1D-myo-inositol 4-phosphate + H2O <-> 1-phosphatidyl-1D-myo-inositol + 2 H+ + phosphate  (endoplasmic reticulum)
   Genes: SAC1

977. phosphatidylinositol phosphate phosphatase
   1-phosphatidyl-1D-myo-inositol 3-phosphate + H2O <-> 1-phosphatidyl-1D-myo-inositol + 2 H+ + phosphate  (endoplasmic reticulum)
   Genes: SAC1

978. phosphatidylinositol 4-kinase
   1-phosphatidyl-1D-myo-inositol + ATP + H+ <-> 1-phosphatidyl-1D-myo-inositol 4-phosphate + ADP  (Golgi)
   Genes: PIK1

979. phosphatidylinositol 4-kinase
   1-phosphatidyl-1D-myo-inositol + ATP + H+ <-> 1-phosphatidyl-1D-myo-inositol 4-phosphate + ADP  (nucleus)
   Genes: PIK1

980. phosphatidylinositol-4-phosphate 5-kinase
   1-phosphatidyl-1D-myo-inositol 4-phosphate + ATP + H+ <-> 1-phosphatidyl-1D-myo-inositol 4,5-bisphosphate + ADP  (nucleus)
   Genes: MSS4

981. phospholipase C
   1-phosphatidyl-1D-myo-inositol 4,5-bisphosphate + H2O <-> 1D-myo-inositol 1,4,5-trisphosphate + diglyceride  (nucleus)
   Genes: PLC1

982. inositol-1,4,5-triphosphate 6-kinase, nucleus
   1D-myo-inositol 1,4,5-trisphosphate + ATP + H+ <-> 1D-myo-inositol 1,4,5,6-tetrakisphosphate + ADP  (nucleus)
   Genes: ARG82

983. inositol-1,4,5,6- tetrakisphosphate 3-kinase, nucleus
   1D-myo-inositol 1,4,5,6-tetrakisphosphate + ATP + H+ <-> ADP + myo-inositol 1,3,4,5,6-pentakisphosphate  (nucleus)
   Genes: ARG82

984. inositol-1,3,4,5,6-pentakisphosphate 2-kinase
   ATP + H+ + myo-inositol 1,3,4,5,6-pentakisphosphate <-> ADP + myo-inositol hexakisphosphate  (nucleus)
   Genes: IPK1

985. inositol-1,3,4,5-triphosphate 6-kinase, nucleus
   1D-myo-inositol 1,3,4,5-tetrakisphosphate + ATP + H+ <-> ADP + myo-inositol 1,3,4,5,6-pentakisphosphate  (nucleus)
   Genes: ARG82

986. inositol-1,4,5-trisphosphate 3-kinase, nucleus
   1D-myo-inositol 1,4,5-trisphosphate + ATP + H+ <-> 1D-myo-inositol 1,3,4,5-tetrakisphosphate + ADP  (nucleus)
   Genes: ARG82

987. phosphatidylinositol phosphate phosphatase
   1-phosphatidyl-1D-myo-inositol 3,5-bisphosphate + H2O <-> 1-phosphatidyl-1D-myo-inositol 3-phosphate + 2 H+ + phosphate  (mitochondrion)
   Genes: SAC1

988. phosphatidylinositol phosphate phosphatase
   1-phosphatidyl-1D-myo-inositol 3,5-bisphosphate + H2O <-> 1-phosphatidyl-1D-myo-inositol 3-phosphate + 2 H+ + phosphate  (endoplasmic reticulum)
   Genes: SAC1

989. phosphatidylserine decarboxylase
   phosphatidyl-L-serine <-> CO2 + phosphatidylethanolamine  (Golgi)
   Genes: PSD2

990. phosphatidylserine decarboxylase
   phosphatidyl-L-serine <-> CO2 + phosphatidylethanolamine  (vacuole)
   Genes: PSD2

991. phospholipase B
   fatty acid + H+ + sn-glycero-3-phosphocholine <-> 1-acylglycerophosphocholine + H2O  (extracellular)
   Genes: PLB2 or PLB3

992. PI3P formation by Vps34
   ATP + phosphatidylinositol <-> 1-phosphatidyl-1D-myo-inositol 3-phosphate + ADP  (vacuole)
   Genes: VPS34

993. 1-phosphatidylinositol-3-phosphate 5-kinase
   1-phosphatidyl-1D-myo-inositol 3-phosphate + ATP <-> 1-phosphatidyl-1D-myo-inositol 3,5-bisphosphate + ADP + H+  (vacuole)
   Genes: FAB1

994. phosphatidylinositol 3,5-bisphosphate phosphatase
   1-phosphatidyl-1D-myo-inositol 3,5-bisphosphate + H2O <-> 1-phosphatidyl-1D-myo-inositol 3-phosphate + 2 H+ + phosphate  (vacuole)
   Genes: FIG4

995. PI4,5P2 binding by YIL105C
   1D-myo-inositol 4,5-bisphosphate + SLM1 <-> 1D-myo-inositol 4,5-bisphosphate:SLM1  (cytoplasm)
   Evidence: PMID 15689497

996. PI4,5P2 binding by YNL047C
   1D-myo-inositol 4,5-bisphosphate + SLM2 <-> 1D-myo-inositol 4,5-bisphosphate:SLM2  (cytoplasm)
   Evidence: PMID 15689497

997. polyphosphatidylinositol phosphatase
   1-phosphatidyl-1D-myo-inositol 3,5-bisphosphate + H2O <-> 1-phosphatidyl-1D-myo-inositol 3-phosphate + 2 H+ + phosphate  (cytoplasm)
   Genes: INP52 or INP53

998. porphobilinogen synthase
   2 5-aminolevulinate <-> H+ + 2 H2O + porphobilinogen  (cytoplasm)
   Genes: HEM2

999. hydroxymethylbilane synthase
   H2O + 4 porphobilinogen <-> 4 ammonium + preuroporphyrinogen  (cytoplasm)
   Genes: HEM3

1000. uroporphyrinogen-III synthase
   preuroporphyrinogen <-> H2O + uroporphyrinogen III  (cytoplasm)
   Genes: HEM4

1001. uroporphyrinogen decarboxylase (uroporphyrinogen III)
   4 H+ + uroporphyrinogen III <-> 4 CO2 + coproporphyrinogen III  (cytoplasm)
   Genes: HEM12

1002. coproporphyrinogen oxidase (O2 required)
   coproporphyrinogen III + 2 H+ + oxygen <-> 2 CO2 + 2 H2O + protoporphyrinogen  (cytoplasm)
   Genes: HEM13

1003. proline oxidase (NAD)
   L-proline + NAD <-> 1-pyrroline-5-carboxylate + 2 H+ + NADH  (mitochondrion)
   Genes: PUT1

1004. protoporphyrinogen oxidase
   3 oxygen + 2 protoporphyrinogen <-> 6 H2O + 2 protoporphyrin  (mitochondrion)
   Genes: HEM14

1005. ferrochelatase
   iron(2+) + protoporphyrin <-> ferroheme b + 2 H+  (mitochondrion)
   Genes: HEM15

1006. Heme O synthase
   2-trans,6-trans-farnesyl diphosphate + ferroheme b + H2O <-> diphosphate + heme o  (mitochondrion)
   Genes: COX10

1007. Heme O monooxygenase
   heme o + NADH + oxygen <-> H2O + heme a + NAD  (mitochondrion)
   Genes: ARH1 and COX15 and YAH1

1008. purine-nucleoside phosphorylase (adenosine)
   adenosine + phosphate <-> adenine + alpha-D-ribose 1-phosphate  (mitochondrion)
   Genes: PNP1

1009. purine-nucleoside phosphorylase (Guanosine)
   guanosine + phosphate <-> alpha-D-ribose 1-phosphate + guanine  (mitochondrion)
   Genes: PNP1

1010. pyridoxamine 5'-phosphate oxidase
   H2O + oxygen + pyridoxamine 5'-phosphate <-> ammonium + hydrogen peroxide + pyridoxal 5'-phosphate  (cytoplasm)
   Genes: PDX3

1011. pyridoxine 5'-phosphate oxidase
   oxygen + pyridoxine 5'-phosphate <-> hydrogen peroxide + pyridoxal 5'-phosphate  (cytoplasm)
   Genes: PDX3

1012. pyridoxine oxidase
   oxygen + pyridoxine <-> hydrogen peroxide + pyridoxal  (cytoplasm)
   Genes: PDX3

1013. pyridoxal oxidase
   ammonium + 2 H2O + 0.5 oxygen + pyridoxal <-> 2 hydrogen peroxide + pyridoxamine  (cytoplasm)
   Genes: PDX3

1014. ribonucleotide reductase
   ADP + TRX1 <-> dADP + H2O + YLR043C disulphide  (nucleus)
   Genes: RNR1 or RNR2 or RNR3 or RNR4 or (RNR1 and RNR2) or (RNR1 and RNR4) or (RNR1 and RNR2) or (RNR4 and RNR3)

1015. ribonucleotide reductase
   CDP + TRX1 <-> dCDP + H2O + YLR043C disulphide  (nucleus)
   Genes: RNR1 or RNR2 or RNR3 or RNR4 or (RNR1 and RNR2) or (RNR1 and RNR4) or (RNR1 and RNR2) or (RNR4 and RNR3)

1016. ribonucleotide reductase
   GDP + TRX1 <-> dGDP + H2O + YLR043C disulphide  (nucleus)
   Genes: RNR1 or RNR2 or RNR3 or RNR4 or (RNR1 and RNR2) or (RNR1 and RNR4) or (RNR1 and RNR2) or (RNR4 and RNR3)

1017. ribonucleotide reductase
   TDP + TRX1 <-> dTDP + H2O + YLR043C disulphide  (nucleus)
   Genes: RNR1 or RNR2 or RNR3 or RNR4 or (RNR1 and RNR2) or (RNR1 and RNR4) or (RNR1 and RNR2) or (RNR4 and RNR3)

1018. thioredoxin
   hydrogen peroxide + TRX1 <-> 2 H2O + YLR043C disulphide  (nucleus)
   Genes: (TRX2 and DOT5) or (DOT5 and TRX1)

1019. ribosylnicotinamide kinase
   ATP + nicotinamide ribose <-> ADP + H+ + NMN  (cytoplasm)
   Genes: NRK1

1020. nicotinamide-nucleotide adenylyltransferase
   ATP + H+ + NMN <-> diphosphate + NAD  (cytoplasm)
   Genes: NMA2 or NMA1

1021. serine palmitotransferase
   L-serine + palmitoyl-CoA <-> 3-ketosphinganine + CO2 + CoA  (endoplasmic reticulum)
   Genes: (TSC3 and LCB2 and LCB1) or (LCB2 and LCB1)

1022. succinate dehydrogenase (FADH2, ubiquinone-6)
   FADH2 + ubiquinone-6 <-> FAD + ubiquinol-6  (mitochondrion)
   Genes: (SDH4 and SDH9 and SDH3 and SDH2) or (SDH4 and SDH3 and SDH1 and SDH2)

1023. sulfate adenylyltransferase
   ATP + H+ + sulphate <-> 5'-adenylyl sulfate + diphosphate  (cytoplasm)
   Genes: MET3

1024. adenylyl-sulfate kinase
   5'-adenylyl sulfate + ATP <-> 3'-phospho-5'-adenylyl sulfate + ADP + H+  (cytoplasm)
   Genes: MET14

1025. sulfate adenylyltransferase (ADP)
   ADP + H+ + sulphate <-> 5'-adenylyl sulfate + phosphate  (cytoplasm)
   Genes: APA1

1026. thiamin diphosphatase
   2 H2O + TDP <-> H+ + 2 phosphate + thiamine(1+)  (extracellular)
   Genes: PHO3

1027. thiamin phosphatase
   H2O + TMP <-> phosphate + thiamine(1+)  (extracellular)
   Genes: PHO3

1028. thiamine diphosphokinase
   ATP + thiamine(1+) <-> AMP + H+ + TDP  (cytoplasm)
   Genes: THI80

1029. thiamine-diphosphate kinase
   ATP + TDP <-> ADP + TTP  (cytoplasm)
   Genes: THI80

1030. threonyl-tRNA synthetase
   ATP + L-threonine + tRNA(Thr), mitchondrial <-> AMP + diphosphate + Thr-tRNA(Thr)  (mitochondrion)
   Genes: MST1

1031. trans-pentaprenyltranstransferase
   isopentenyl diphosphate + pentaprenyl diphosphate <-> diphosphate + hexaprenyl diphosphate  (mitochondrion)
   Genes: COQ1

1032. tryptophanyl-tRNA synthetase
   ATP + L-tryptophan + tRNA(Trp), mitchondrial <-> AMP + diphosphate + Trp-tRNA(Trp)  (mitochondrion)
   Genes: MSW1

1033. type II phosphatidylinositol 4-kinase
   1-phosphatidyl-1D-myo-inositol + ATP + H+ <-> 1-phosphatidyl-1D-myo-inositol 4-phosphate + ADP  (vacuole)
   Genes: LSB6

1034. type II phosphatidylinositol 4-kinase
   ATP + phosphatidylinositol <-> 1-phosphatidyl-1D-myo-inositol 4-phosphate + ADP  (vacuole)
   Genes: LSB6

1035. UMP kinase
   ATP + UMP <-> ADP + UDP  (nucleus)
   Genes: URA6

1036. uridylate kinase (dUMP)
   ATP + dUMP <-> ADP + dUDP  (nucleus)
   Genes: URA6

1037. valyl-tRNA synthetase
   ATP + L-valine + tRNA(Val), cytoplasmic <-> AMP + diphosphate + Val-tRNA(Val)  (cytoplasm)
   Genes: VAS1

1038. valyl-tRNA synthetase
   ATP + L-valine + tRNA(Val), mitchondrial <-> AMP + diphosphate + Val-tRNA(Val)  (mitochondrion)
   Genes: VAS1

1039. nucleoside diphosphate kinase
   ATP + IDP <-> ADP + ITP  (cytoplasm)
   Genes: YNK1

1040. nucleoside triphosphatase
   H2O + ITP <-> H+ + IDP + phosphate  (cytoplasm)
   Genes: YND1

1041. shikimate kinase
   ATP + shikimate <-> 3-phosphoshikimic acid + ADP + H+  (cytoplasm)
   Genes: ARO1